2-HYDROXYGLUTARIC_ACID (cpd21873) in ModelSEED biochemistry

formula C5H6O5, charge -2, mass 148.0; SMILES O=C([O-])CCC(O)C(=O)[O-]; InChIKey HWXBTNAVRSUOJR-UHFFFAOYSA-L

Synonyms: 2-hydroxyglutaric acid; 2-hydroxypentanedioic acid; alpha-hydroxy-glutarate; alpha-hydroxyglutarate

MetaCyc 2-HYDROXYGLUTARIC_ACID

Formed in:
- H2O + Glyoxalate + Propionyl-CoA <=> CoA + H+ + 2-HYDROXYGLUTARIC_ACID (rxn19907, EC 2.3.3.11)
Consumed in:
- NAD + 2-HYDROXYGLUTARIC_ACID <=> NADH + 2-Oxoglutarate + H+ (rxn25052, EC 1.1.99.2)
- FAD + 2-HYDROXYGLUTARIC_ACID <=> 2-Oxoglutarate + FADH2 (rxn43543)